MNXR164685: reaction in the MetaNetX namespace

Reaction: achilleol A = (S)-2,3-epoxysqualene
Mass and charge balanced.
Compounds:
- achilleol A (MNXM40118; chebi:189410), C30H50O, charge 0, SMILES C=C1CC[C@H](O)C(C)(C)[C@@H]1CC/C(C)=C/CC/C=C(\C)CC/C=C(\C)CCC=C(C)C
- (S)-2,3-epoxysqualene (MNXM727928; chebi:15441), C30H50O, charge 0, SMILES CC(C)=CCC/C(C)=C/CC/C(C)=C/CC/C=C(\C)CC/C=C(\C)CC[C@@H]1OC1(C)C
EC numbers: 5.4.99

The same reaction in each source database:
- MetaCyc RXN-20254: (3S)-2,3-epoxy-2,3-dihydrosqualene => achilleol A
